Category: MRH domain containing
Organism: Homo sapiens
Source: HGNC, mainclass

Members (6):
1. ERLEC1, GNPTG, IGF2R, M6PR, OS9, PRKCSH